Deleted entry
EC 2.3.1.120
Class: Transferases > Acyltransferases > Transferring groups other than aminoacyl groups

Comment:
  Deleted entry: 6'-deoxychalcone synthase. The reaction listed is due to EC 2.3.1.74 naringenin-chalcone synthase

History:
  EC 2.3.1.120 created 1990, deleted 1992
